# Piwil1 (piwi-like RNA-mediated gene silencing 1)

Organism: Mus musculus
Source: PhosphoSitePlus regulatory sites

Modified sites with a known effect (2):
- R14 dimethylation: ARARGRArGQETVQH | domain GAGE | function: molecular association, regulation; intracellular localization | protein binding: TDRKH (induced); TDRD9 (induced); TDRD1 (induced); TDRD6 (induced); TDRD7 (induced) | PMID 19584108
- R49 monomethylation: TEGDLVGrGRQRGMV | domain GAGE | function: molecular association, regulation; intracellular localization | protein binding: TDRKH (induced); TDRD9 (induced); TDRD1 (induced); TDRD6 (induced); TDRD7 (induced) | PMID 19584108

Protein type: Membrane protein, peripheral
UniProt: Q9JMB7
